GGT7, gamma-glutamyltransferase 7 (Macaca mulatta)

Lipid-related gene in the LIPID MAPS Proteome Database (LMP014146). Gene ID 706813. UniProt H9ETE7.

Alternate names: gamma-glutamyltransferase 7;
Map Location: chromosome:10
KEGG pathways: Cyanoamino acid metabolism; Glutathione metabolism; Metabolic pathways; Taurine and hypotaurine metabolism
GO function: gamma-glutamyltransferase activity (IEA)
GO process: glutathione metabolic process (IEA)
Domains: Gamma-glutamyltranspeptidase; Nucleophile aminohydrolases, N-terminal